Regulon: CcpA regulon
Species: Oceanobacillus iheyensis HTE831
Database: RegPrecise 3
Biological process: Carbon catabolism
Effector: HPr, phosphocarrier protein
Regulator family: LacI
Regulator locus tag: OB2226
Regulog: CcpA - Bacillales
Regulator type: Transcription factor
Size: 84 genes in 34 operons
Method: comparative genomics reconstruction; positions are relative to the first gene's start codon

Regulated operons:
- fruR-fruK-fruA. Site: TTGAAAGCGTTTTATT at -113 (score 5). Genes: fruR (OB0840): Transcriptional regulator of fructose utilization, DeoR family; fruK (OB0839): Tagatose-6-phosphate kinase (EC 2.7.1.144) / 1-phosphofructokinase (EC 2.7.1.56); fruA (OB0838): PTS system fructose-specific enzyme II, ABC subunits (EC 2.7.1.69).
- yqgY. Site: ATAGAAACGTTTACAA at -75 (score 4.6). Genes: yqgY (OB1915): Uncharacterized short membrane protein.
- araR. Site: CTGAAAACGCCTACAT at -289 (score 4.1). Genes: araR (OB2800): Transcriptional repressor of arabinoside utilization operon, GntR family.
- mtlA-mtlR-mtlF-mtlD. Site: TTGTAAGCGGATTCCT at -75 (score 4.4). Genes: mtlA (OB2603): PTS family mannitol-permease II, BC component; mtlR (OB2602): Mannitol operon activator, BglG family; mtlF (OB2601): PTS mannitol-specific enzyme IIA component; mtlD (OB2600): Mannitol-1-phosphate 5-dehydrogenase (EC 1.1.1.17).
- sdcS. Site: ATGTAAACGCAACCAA at -82 (score 4.5). Genes: sdcS (OB2540): Sodium:dicarboxylate cotransporter; di- and tricarboxylate transporters.
- uxuA-fabG. Site: TTATAAGCGTTTTAAT at -94 (score 4.5). Genes: uxuA (OB3411): Mannonate dehydratase (EC 4.2.1.8); fabG (OB3412): D-mannonate oxidoreductase (EC 1.1.1.57).
- dctP-dctM-dctQ. Site: TTGAAAGCGCTTAAAA at -177 (score 5.2). Genes: dctP (OB3403): TRAP-type C4-dicarboxylate transport system, periplasmic component; dctM (OB3404): TRAP-type C4-dicarboxylate transport system, small permease component; dctQ (OB3405): TRAP-type C4-dicarboxylate transport system, large permease component.
- kdgT-hop-pdxA. Site: TTGAAAACGCTTTATA at -71 (score 4.9). Genes: kdgT (OB1011): 2-keto-3-deoxygluconate permease (KDG permease); hop (OB1012): Candidate type III effector Hop protein; pdxA (OB1013): 4-hydroxythreonine-4-phosphate dehydrogenase (EC 1.1.1.262).
- levD-levF-levG. Site: ATTAAAACGGTTTCAA at -258 (score 4.7). Genes: levD (OB3375): PTS-system fructose-specific enzyme IIA component (EC 2.7.1.69); levF (OB3374): PTS-system fructose-specific enzyme IIC component (EC 2.7.1.69); levG (OB3373): PTS system, mannose/fructose-specific IID component (EC 2.7.1.69).
- ylbP. Site: TAGGAAGCGTTATCTT at -59 (score 4.3). Genes: ylbP (OB1458): Uncharacterized N-acetyltransferase (EC 2.3.1.-).
- msmX. Site: ATGTAATCGTTAACAC at -37 (score 4.1). Genes: msmX (OB1134): Maltose/maltodextrin transport ATP-binding protein (EC 3.6.3.19).
- tctC-tctB-tctA. Site: TTGAAAACGGTTACAA at -71 (score 5.2). Genes: tctC (OB3249): Tricarboxylate transport protein TctC; tctB (OB3248): Tricarboxylate transport protein TctB; tctA (OB3247): Tricarboxylate transport membrane protein TctA.
- araE. Site: ATGAAAGCGTTTTATA at -88 (score 5). Genes: araE (OB2796): Arabinose-proton symporter.
- dagA. Site: TTGAAAGCGTATGCAC at -159 (score 4.5). Genes: dagA (OB0377): Putative amino acid transporter.
- yngG. Site: TTGTAAGCGGATTCAA at -38 (score 4.9). Genes: yngG (OB1343): Hydroxymethylglutaryl-CoA lyase (EC 4.1.3.4).
- yngI. Site: TTGTAAGCGGTTACTT at -64 (score 4.9). Genes: yngI (OB2217): Long-chain fatty-acid-CoA ligase (EC 6.2.1.3).
- OB3410. Site: ATTAAAACGCTTATAA at -154 (score 4.4). Genes: OB3410: Predicted transcriptional repressor of the hexuronate utilization operon, PurR family.
- ilvB-ilvH-ilvC-leuA-leuB-leuC-leuD. Site: ATGTAAACGCATTCAT at -541 (score 5). Genes: ilvB (OB2623): Acetolactate synthase large subunit (EC 2.2.1.6); ilvH (OB2622): Acetolactate synthase small subunit (EC 2.2.1.6); ilvC (OB2621): Ketol-acid reductoisomerase (EC 1.1.1.86); leuA (OB2620): 2-isopropylmalate synthase (EC 2.3.3.13); leuB (OB2619): 3-isopropylmalate dehydrogenase (EC 1.1.1.85); leuC (OB2618): 3-isopropylmalate dehydratase large subunit (EC 4.2.1.33); leuD (OB2617): 3-isopropylmalate dehydratase small subunit (EC 4.2.1.33).
- sigL. Site: TTAAAACCGCTAACAT at 933 (score 4.5). Genes: sigL (OB2441): DNA-directed RNA polymerase sigma subunit SigL.
- ywcB-ywcA. Site: TTGAAAGCGATTACAA at 13 (score 5.1). Genes: ywcB (OB2443): Hypothetical membrane spanning protein; ywcA (OB2442): Putative sodium:proline symporter.
- acsA. Site: TTGTAATCGTTTGCAA at -36 (score 4.5). Genes: acsA (OB0022): Acetyl-coenzyme A synthetase (EC 6.2.1.1).
- gmuB-gmuC-licA-OB2763-licR. Site: TTGTAACCGTTTTCTT at -62 (score 4.8). Genes: gmuB (OB2760): PTS system, cellobiose-specific IIB component (EC 2.7.1.69); gmuC (OB2761): PTS system, cellobiose-specific IIC component (EC 2.7.1.69); licA (OB2762): PTS system, cellobiose-specific IIA component (EC 2.7.1.69); OB2763: Beta-glucosidase (EC 3.2.1.21); licR (OB2764): Transcriptional antiterminator of lichenan operon, BglG family.
- gntR-gntK-gntP-gntZ. Site: ATTCAAGCGTTTACAA at -79 (score 4.3). Genes: gntR (OB3190): Gluconate operon transcriptional repressor; gntK (OB3189): Gluconokinase (EC 2.7.1.12); gntP (OB3188): H+:gluconate symporter; gntZ (OB3187): 6-phosphogluconate dehydrogenase, decarboxylating (EC 1.1.1.44).
- rbsR-rbsK-rbsD-rbsA-rbsC-rbsB. Sites: ATCAAAACGCTTTCAT at -68 (score 4.8); CTGAAACCGGTTCCAT at -40 (score 4.1). Genes: rbsR (OB2577): Ribose operon repressor, LacI family; rbsK (OB2576): Ribokinase (EC 2.7.1.15); rbsD (OB2575): Ribose ABC transport system, high affinity permease RbsD (TC 3.A.1.2.1); rbsA (OB2574): Ribose ABC transport system, ATP-binding protein RbsA (TC 3.A.1.2.1); rbsC (OB2573): Ribose ABC transport system, permease protein RbsC (TC 3.A.1.2.1); rbsB (OB2572): Ribose ABC transport system, periplasmic ribose-binding protein RbsB (TC 3.A.1.2.1).
- glpF-glpK. Site: TTGACAACGCTTTCAG at -164 (score 4.7). Genes: glpF (OB2476): Glycerol uptake facilitator protein; glpK (OB2475): Glycerol kinase (EC 2.7.1.30).
- iolF. Site: ATGAAAACGAATTCAG at -82 (score 4.5). Genes: iolF (OB0494): Minor myo-inositol transporter.
- lctP-lutR-lutA-lutB-lutC. Site: ATGAAATCGCTTCATT at -36 (score 4.1). Genes: lctP (OB0368): L-lactate permease; lutR (OB0369): Lactate-responsive regulator, GntR family; lutA (OB0370): Predicted L-lactate dehydrogenase, Fe-S oxidoreductase subunit; lutB (OB0371): Predicted L-lactate dehydrogenase, Iron-sulfur cluster-binding subunit; lutC (OB0372): Predicted L-lactate dehydrogenase, hypothetical protein subunit.
- mmgD-mmgE-prpB. Site: TTGACTGCGCTTTCAA at -39 (score 4.4). Genes: mmgD (OB2269): Citrate synthase (si) (EC 2.3.3.1); mmgE (OB2268): 2-methylcitrate dehydratase (EC 4.2.1.79); prpB (OB2267): Methylisocitrate lyase (EC 4.1.3.30).
- OB3123-OB3122-OB3121. Site: AAGAAAGCGTTTACAG at 9 (score 4.7). Genes: OB3123: Predicted beta-xyloside ABC transporter, substrate-binding component; OB3122: Predicted beta-xyloside ABC transporter, permease component; OB3121: Predicted beta-xyloside ABC transporter, ATP-binding component.
- OB2092-rmgR. Site: TTGAAAGCGGTATCAT at -97 (score 5.1). Genes: OB2092: Unknown conserved protein in bacilli; rmgR (OB2093): Transcriptional regulator of rhamnogalacturonan utilization, AraC family.
- BH3684-RmgR. Site: TTGAAAGCGGTATCAT at -97 (score 5.1). Genes: BH3684 (OB2092): Hypothetical protein; RmgR (OB2093): Transcriptional regulator of rhamnogalacturonan utilization, AraC/XylS family.
- OB2756-OB2755-OB2754-OB2753. Site: ATGAAAACGTATACAT at -67 (score 5.1). Genes: OB2756: Predicted galactitol operon regulator (transcriptional antiterminator), BglG family / PTS system, mannitol/fructose-specific IIA component; OB2755: PTS system, galactitol-specific IIA component (EC 2.7.1.69); OB2754: PTS system, galactitol-specific IIB component (EC 2.7.1.69); OB2753: PTS system, galactitol-specific IIC component (EC 2.7.1.69).
- odhA-odhB. Site: TTTGAACCGTTTTCAT at -51 (score 4.3). Genes: odhA (OB1089): 2-oxoglutarate dehydrogenase E1 component (EC 1.2.4.2); odhB (OB1090): 2-oxoglutarate dehydrogenase E2 component.
- araK-araD-araA. Sites: AAGAAAGCGTATCCTT at -59 (score 4.3); ATGTAGGCGTTTTCAG at -29 (score 4.4). Genes: araK (OB2799): Ribulokinase (EC 2.7.1.16)/xylulokinase; araD (OB2798): L-ribulose-5-phosphate 4-epimerase (EC 5.1.3.4); araA (OB2797): L-arabinose isomerase (EC 5.3.1.4).
